Pathway figure: Alpha-catenin
Paper: α-catenin. Yutong Sun, et al. Cell Cycle. 2014 Aug 1;13(15):2334-2339. PMC4128878, F1
Candidate Homo sapiens genes, from OCR of the figure and alias matching: CDH1, CTNNB1, APC

Caption: Figure 1. α-catenin signaling in cancer. In addition to maintaining the integrity of the cadherin-catenin complex and linking adherens junctions to the actin cytoskeleton, α-catenin can: (1) inhibit the Wnt/β-catenin pathway by preventing β-catenin nuclear translocation or formation of the β-catenin-TCF-DNA complex, by promoting β-catenin degradation, or by recruiting APC to the β-catenin-TCF complex; (2) regulate the Hippo-YAP pathway by blocking YAP dephosphorylation and nuclear localization; and (3) suppress the NF-κB pathway by inhibiting IκB ubiquitination and its association with the proteasome, in a tissue type-specific manner. The Hedgehog pathway is not shown, as it is unknown how this pathway is regulated by α-catenin.
